SYT14
Organism: Homo sapiens
Identifier: Q8NB59
Protein name: Synaptotagmin-14

Regulation collected from pathway and interaction resources:
- AR (Androgen receptor) regulates transcription of SYT14 [HTRIdb; PMID 20610535]

Intercellular roles and location: intracellular, transmembrane